enabled by SAM1 Scer
GO-CAM causal activity model. Organism: Saccharomyces cerevisiae S288C.
Gene products: SAM1

Activities:
1. activity of SAM1 [PMID 32609300]
   is causally upstream of or within negative regulation of cytoplasmic stress granule assembly [PMID 32609300]